# GLI3
Organism: Homo sapiens

Complexes listed under this subunit:
1. DZIP1-GLI3 complex: GLI3, DZIP1 [CORUM; PMID 23955340]